Reaction: ATP(4-) (CHEBI:30616) + L-gamma-glutamyl-L-cysteinate(1-) (CHEBI:58173) + glycine zwitterion (CHEBI:57305) => ADP(3-) (CHEBI:456216) + glutathionate(1-) (CHEBI:57925) + hydrogenphosphate (CHEBI:43474) + hydron (CHEBI:15378)

Mechanism proposal 1 (rating 3 of 3): The reaction proceeds via an enzyme-bound acylphosphate intermediate. In the first step, a phosphate group is transferred from ATP to the carboxyl group of the Cys in gamma-Glu-Cys. Arg 225, Lys 160, and two Mg(II) ions may stabilise negative charge in the transition state of phosphoryl transfer. In the second step, the carbonyl of the acyl phosphate is attacked by the amino group of glycine to form a tetrahedral intermediate that is proposed to be stabilised by the guanidinium group of Arg 210. Collapse of the tetrahedral intermediate with loss of phosphate completes the reaction.
Step 1. The carboxylate group of gamma-L-glutamyl-L-cysteine acts as a nucleophile and attacks the alpha-phoposphate of ATP in a substitution reaction, liberating ADP. The two Mg(II) ions, Lys160, Arg210 and Arg225 all stabilise the intermediates formed.
Step 2. The amine group of L-glycine acts as a nucleophile and attacks the carbonyl group of the phosphorylated substrate in an addition reaction. The two Mg(II) ions, Lys160, Arg210 and Arg225 all stabilise the intermediates formed.
Step 3. The oxyanion formed re-forms the carbonyl group, cleaving the P-O bond in a conjugate base elimination reaction. The leaving phosphate group deprotonates the newly formed secondary amine. The two Mg(II) ions, Lys160, Arg210 and Arg225 all stabilise the intermediates formed.
Chemical components: bimolecular nucleophilic addition, unimolecular elimination by the conjugate base, proton transfer, bimolecular nucleophilic substitution
References: (PMID:8810901); (PMID:1540581); (PMID:9056244); (PMID:8445637)

Catalytic residues:
- Arg210 (Arg210 in PDB 1gsa chain A, CATH 3.30.470.20): electrostatic stabiliser, hydrogen bond donor
- Arg225 (Arg225 in PDB 1gsa chain A, CATH 3.30.470.20): electrostatic stabiliser, hydrogen bond donor
- Lys160 (Lys160 in PDB 1gsa chain A, CATH 3.30.1490.20): electrostatic stabiliser, hydrogen bond donor
- Lys125 (Lys125 in PDB 1gsa chain A, CATH 3.30.470.20): electrostatic stabiliser
- Arg233 (Arg233 in PDB 1gsa chain A, CATH 3.30.470.20): electrostatic stabiliser
- Asp273 (Asp273 in PDB 1gsa chain A, CATH 3.30.470.20): metal ligand
- Glu281 (Glu281 in PDB 1gsa chain A, CATH 3.30.470.20): metal ligand
- Asn283 (Asn283 in PDB 1gsa chain A, CATH 3.30.470.20): metal ligand

The enzyme is glutathione synthase (prokaryotic) (EC 6.3.2.3), M-CSA entry 199. Reference protein: gshB (P04425) of Escherichia coli (strain K12).
Glutathione synthetase catalyses the ligation of glycine to gamma-L-glutamyl-L-cysteine (gamma-Glu-Cys) with concomitant hydrolysis of ATP. This is the second and final step in the synthesis of glutathione. Glutathione has many important functions in the cell, including protection against oxidative damage, detoxification of harmful substances, and as a coenzyme for several reactions. Glutathione synthetase is present in species ranging from bacteria to mammals. This entry represents the glutathione synthetases found in Gram-negative bacteria. This gene does not appear to be present in genomes of Gram-positive bacteria.
